Tprg1l (MGI:MGI:1915058)
GO-CAM causal activity model. Organism: Mus musculus.

Annotated activities:
- Tprg1l has calmodulin binding [PMID 31787876]
- Tprg1l has identical protein binding; input Tprg1l; occurs in hippocampal neuron; occurs in presynapse [PMID 31787876, PMID 33431696]
- Tprg1l has identical protein binding; input Tprg1l [PMID 11591653]
- Tprg1l acts causally upstream of or within calcineurin-NFAT signaling cascade [PMID 31787876]
- Tprg1l acts causally upstream of or within negative regulation of synaptic transmission [PMID 33431696]
- Tprg1l has protein binding; input Med6 [PMID 11591653]
- Tprg1l has vesicle docking activity; causally upstream of or within vesicle fusion (occurs in synaptic vesicle, readily releasable pool) [PMID 33431696]
Other statements:
- Tprg1l (located in presynapse) [PMID 31787876]